3,4-epithiobutanenitrile
Homo sapiens, Comparative Toxicogenomics Database, MeSH C040640

Effects on cell and tissue processes:
- 3,4-epithiobutanenitrile results in increased positive regulation of apoptotic process, in Lymphoid Progenitor Cells, Cell Line (PMID 26066520)
- 3,4-epithiobutanenitrile results in increased positive regulation of necrotic cell death, in Lymphoid Progenitor Cells, Cell Line (PMID 26066520)
